Pathway: polypeptide chain elongation
Organism: Actinobacillus pleuropneumoniae serotype 5b (strain L20)

Class: Protein biosynthesis

Member: Elongation factor P, gene efp (APL_0678), UniProt A3N042
  Location: Cytoplasm
  Function: Involved in peptide bond synthesis. Alleviates ribosome stalling that occurs when 3 or more consecutive Pro residues or the sequence PPG is present in a protein, possibly by augmenting the peptidyl transferase activity of the ribosome. Modification of Lys-34 is required for alleviation.
  Evidence for the pathway: by sequence model
